Pathway figure: Model of HMGB1/RAGE interaction and regulation of metabolism
Paper: The HMGB1/RAGE inflammatory pathway promotes pancreatic tumor growth by regulating mitochondrial bioenergetics. R Kang, et al. Oncogene. ;33(5):567-577. PMC3795800, Figure 6
Possible Homo sapiens genes, matched automatically to the figure's text: HMGB1, AGER, MAPK1, MAPK3

Caption: Model of HMGB1/RAGE interaction and regulation of metabolism. HMGB1 is released following stress/necrosis in cells as a damage-associated molecular pattern molecule in the tumor microenvironment, promoting inflammation. HMGB1 binds cell membrane RAGE or uptake into cells by a caveolin-dependent endocytosis pathway, promoting phosphorylation of ERK1/2 (p-ERK1/2), which in turn induces phosphorylation of RAGE. Phosphorylation of RAGE at Ser377 is required for its mitochondria-targeted accumulation. There it promotes phosphorylation of complex I, which is the first step in the ATP biosynthetic pathway. As shown in the summary, the HMGB1–RAGE pathway stimulates bioenergetics by enhancing ATP production in a p-ERK1/2-dependent process to sustain the increased metabolic needs and growth of tumor cells.
